Kinase: DYRK4 (dual specificity tyrosine phosphorylation regulated kinase 4)
Organism: Homo sapiens
Source: PhosphoSitePlus kinase-substrate dataset
Notation: residue and position, then seven residues on each side, with modifiable residues in lower case

Substrates (1):
- DYRK4 (dual specificity tyrosine phosphorylation regulated kinase 4): Y264 EHQKVytyIQsRFYR in Pkinase (in vitro)
